MiR‐137‐CaV3.1‐calcineurin‐NFATc3 signalling pathway in VSMC dedifferentiation and proliferation
miR‐137 and its target T‐type CaV3.1 channel modulate dedifferentiation and proliferation of cerebrovascular smooth muscle cells in simulated microgravity rats by regulating calcineurin/NFAT pathway. Bin Zhang, et al. Cell Prolif. 2020 Mar;53(3):e12774. PMC7106958, F9

Schematic representation of the miR‐137‐CaV3.1‐calcineurin‐NFATc3 signalling pathway in VSMC dedifferentiation and proliferation. In this mechanism, miR‐137 is downregulated in cerebral VSMCs under simulated microgravity conditions. As a direct target of miR‐137, CaV3.1 is upregulated and the T‐type VDCC currents are enhanced. Due to Ca2+ entry through CaV3.1 channel, the Ca2+ sensitive calcineurin activity is activated, more phosphorylated NFATc3 are dephosphorylated by calcineurin, and then translocate to nucleus to promote VSMC dedifferentiation and proliferation

Candidate Homo sapiens genes, from OCR of the figure and alias matching: CACNA1G, PPP3R2, PPP3CA, PPP3CB, PPP3CC, PPP3R1
